egr2b (ZFIN:ZDB-GENE-980526-283)
Organism: Danio rerio
Type: Gene Ontology causal activity model

Annotated activities:
- egr2b acts causally upstream of or within hindbrain morphogenesis [PMID 23299976]
- egr2b acts causally upstream of or within myelination of posterior lateral line nerve axons [PMID 19745155]
- egr2b acts causally upstream of or within embryonic organ development [PMID 21360790]
- egr2b acts causally upstream of or within rhombomere boundary formation [PMID 11923201]